Organism: Homo sapiens
Category: Metabolite Pathway / Metabolic

Summary
This pathway describes the synthesis of the common phospholipids, including phosphatidylcholine, phosphatidylethanolamine, phosphatidylserine, phosphatidylinositol and cardiolipins. Phospholipid synthesis is mediated by two possible mechanisms: (1) A CDP-activated polar head group for attaches to the phosphate of phosphatidic acid or (2) A CDP-activated 1,2-diacylglycerol and an inactivated polar head group. The ER membrane is the primary site of phospholipid synthesis using precursors imported into the ER from the cytosol. To initiate the process, phosphatidic acid is generated by the linkage of two fatty acids associated with coenzyme A (CoA) carriers to glycerol-3-phosphate. This new molecule is inserted into the membrane where a phosphatase converts it into diacylglycerol or alternatively it is formed into phosphatidylinositol before the conversion. If the conversion into diacylglycerol occurs, the molecule has three possible fates depending on the type of polar head group attached: phosphatidylcholine, phosphatidylethanolamine, or phosphatidylserine. At their inception, a phospholipid is composed of a saturated fatty acid and unsaturated fatty acid on the C1 and C2 carbon of the glycerol backbone respectively. With the continuous remodelling of the phospholipid bilayer, this fatty acid distribution at these carbons changes. For example, acyl group remodelling changes the presence of acyl groups on the glycerol backbone (which were initially placed there by acyl transferases) and moves it further into the membrane as a consequence of the action of phospholipase A1 (PLA1) and phospholipase A2 (PLA2). Another modifying group that is usually added are alcohol-containing groups such as serine, ethanol amine, and choline which contain positively-charged nitrogen.

Reactions
1. LPA(16:0/0:0) [Mitochondrial Intermembrane Space] => PA(16:0/16:0) [Endoplasmic Reticulum Membrane]; enzyme: 1-acyl-sn-glycerol-3-phosphate acyltransferase alpha (AGPAT1) in Endoplasmic Reticulum Membrane; EC 2.3.1.51
2. PA(16:0/16:0) => CDP-DG(16:0/16:0); enzyme: Phosphatidate cytidylyltransferase 1 (CDS1); EC 2.7.7.41; in Endoplasmic Reticulum Membrane
3. CDP-DG(16:0/16:0) => PI(16:0/16:0); enzyme: CDP-diacylglycerol--inositol 3-phosphatidyltransferase (CDIPT); EC 2.7.8.11; in Endoplasmic Reticulum Membrane
4. CDP-DG(16:0/16:0) => PGP(16:0/16:0); enzyme: CDP-diacylglycerol--glycerol-3-phosphate 3-phosphatidyltransferase, mitochondrial (PGS1); EC 2.7.8.5; in Mitochondrial Matrix
5. PGP(16:0/16:0) => PG(16:0/16:0); enzyme: Phosphatidylglycerophosphatase and protein-tyrosine phosphatase 1 (PTPMT1); in Mitochondrion
6. PG(16:0/16:0) => CL(16:0/16:0/16:0/16:0) + CDP-DG(16:0/16:0); enzyme: Cardiolipin synthase (CRLS1); EC 2.7.8.-; in Mitochondrion
7. PA(16:0/16:0) + Water => Phosphate + DG(16:0/16:0/0:0); enzyme: Lipid phosphate phosphohydrolase 1 (PLPP1); EC 3.1.3.4; in Cell Membrane
8. DG(16:0/16:0/0:0) => PA(16:0/16:0); enzyme: Diacylglycerol kinase alpha (DGKA); EC 2.7.1.107; in Cell Membrane
9. PA(16:0/16:0) => PE(16:0/16:0); enzyme: Phospholipase D2 (PLD2); EC 3.1.4.4; in Cell Membrane
10. PE(16:0/16:0) => PS(16:0/16:0); enzyme: Phosphatidylserine synthase 2 (PTDSS2); EC 2.7.8.29; in Endoplasmic Reticulum Membrane
11. PS(16:0/16:0) => PE(16:0/16:0); enzyme: Phosphatidylserine decarboxylase proenzyme (PISD); EC 4.1.1.65; in Endoplasmic Reticulum Membrane
12. PE(16:0/16:0) => LysoPE(16:0/0:0); enzyme: Group IID secretory phospholipase A2 (PLA2G2D); EC 3.1.1.4; in Cytosol
13. LysoPE(16:0/0:0) => Glycerylphosphorylethanolamine; enzyme: Group XV phospholipase A2 (PLA2G15); EC 2.3.1.-; in Cytosol
14. Glycerylphosphorylethanolamine => Glycerol 3-phosphate + Ethanolamine; enzyme: Glycerophosphodiester phosphodiesterase 1 (GDE1); EC 3.1.4.44; in Cytoplasm
15. Glycerol 3-phosphate + Quinone => Hydroquinone + Dihydroxyacetone phosphate; enzyme: Glycerol-3-phosphate dehydrogenase, mitochondrial (GPD2); EC 1.1.5.3; in Mitochondrial Intermembrane Space
16. NADH + Dihydroxyacetone phosphate => Glycerol 3-phosphate + NAD; enzyme: Glycerol-3-phosphate dehydrogenase [NAD(+)], cytoplasmic (GPD1); EC 1.1.1.8; in Cytoplasm
17. Palmityl-CoA + Glycerol 3-phosphate => Coenzyme A + LPA(16:0/0:0); enzyme: Glycerol-3-phosphate acyltransferase 1, mitochondrial (GPAM); EC 2.3.1.15; in Mitochondrion
18. Palmityl-CoA + LPA(16:0/0:0) => PA(16:0/16:0) + Coenzyme A; enzyme: 1-acyl-sn-glycerol-3-phosphate acyltransferase alpha (AGPAT1); EC 2.3.1.51; in Cell Membrane
19. LysoPE(16:0/0:0) => Glycerylphosphorylethanolamine; enzyme: Acyl-protein thioesterase 1 (LYPLA1); EC 3.1.2.-; in Cytoplasm
20. PE(16:0/16:0) => PC(16:0/16:0); enzyme: Phosphatidylethanolamine N-methyltransferase (PEMT); in Smooth Endoplasmic Reticulum
21. PC(16:0/16:0) => LysoPC(16:0); enzyme: Cytosolic phospholipase A2 beta (PLA2G4B); EC 3.1.1.4; in Cell Membrane
22. LysoPC(16:0) => CDP-Choline; enzyme: Acyl-protein thioesterase 1 (LYPLA1); EC 3.1.2.-; in Cell Membrane
23. CDP-Choline => Choline + Glycerol 3-phosphate; enzyme: Glycerophosphodiester phosphodiesterase 1 (GDE1); EC 3.1.4.44; in Cytosol
24. Choline => Acetylcholine; enzyme: Choline O-acetyltransferase (CHAT); EC 2.3.1.6; in Cytosol
25. Acetylcholine => Choline; in Cell Membrane
26. Choline => Phosphorylcholine; enzyme: Choline kinase alpha (CHKA); in Cytosol
27. Phosphorylcholine => Choline; enzyme: Phosphoethanolamine/phosphocholine phosphatase (PHOSPHO1); EC 3.1.3.75; in Cytosol
28. Phosphorylcholine => CDP-Choline; enzyme: Choline-phosphate cytidylyltransferase A (PCYT1A); EC 2.7.7.15; in Cytosol
29. CDP-Choline => DG(16:0/16:0/0:0) + PC(16:0/16:0); in Golgi apparatus
30. PC(16:0/16:0) => LysoPC(16:0); enzyme: Group IID secretory phospholipase A2 (PLA2G2D); EC 3.1.1.4; in Cell Membrane
31. LysoPC(16:0) => CDP-Choline; enzyme: Group XV phospholipase A2 (PLA2G15); EC 2.3.1.-; in Cell Membrane
32. PC(16:0/16:0) => PS(16:0/16:0); enzyme: Phosphatidylserine synthase 1 (PTDSS1); EC 2.7.8.29; in Endoplasmic Reticulum
33. PE(16:0/16:0) => LysoPE(16:0/0:0); enzyme: Cytosolic phospholipase A2 beta (PLA2G4B); EC 3.1.1.4; in Cytosol

Linked pathways
Glycerolipid Metabolism (SMP0000039) via Glycerol 3-phosphate; Inositol Metabolism (SMP0000011) via PI(16:0/16:0)

Proteins
Phosphatidylserine synthase 1 (PTDSS1, P48651); Choline O-acetyltransferase (CHAT, P28329); Diacylglycerol kinase alpha (DGKA, P23743); Lipid phosphate phosphohydrolase 1 (PLPP1, O14494); Glycerol-3-phosphate acyltransferase 1, mitochondrial (GPAM, Q9HCL2); Glycerol-3-phosphate dehydrogenase [NAD(+)], cytoplasmic (GPD1, P21695); Phosphatidylserine decarboxylase proenzyme (PISD, Q9UG56); Choline kinase alpha (CHKA, P35790); Choline-phosphate cytidylyltransferase A (PCYT1A, P49585); Phosphatidylglycerophosphatase and protein-tyrosine phosphatase 1 (PTPMT1, Q8WUK0); Glycerophosphodiester phosphodiesterase 1 (GDE1, Q9NZC3); CDP-diacylglycerol--inositol 3-phosphatidyltransferase (CDIPT, O14735); Phosphatidate cytidylyltransferase 1 (CDS1, Q92903); 1-acyl-sn-glycerol-3-phosphate acyltransferase alpha (AGPAT1, Q99943); Cardiolipin synthase (CRLS1, Q9UJA2); CDP-diacylglycerol--glycerol-3-phosphate 3-phosphatidyltransferase, mitochondrial (PGS1, Q32NB8); Phosphoethanolamine/phosphocholine phosphatase (PHOSPHO1, Q8TCT1); Group IID secretory phospholipase A2 (PLA2G2D, Q9UNK4); Phosphatidylethanolamine N-methyltransferase (PEMT, Q9UBM1); Phospholipase D2 (PLD2, O14939); Cytosolic phospholipase A2 beta (PLA2G4B, P0C869); Group XV phospholipase A2 (PLA2G15, Q8NCC3); Acyl-protein thioesterase 1 (LYPLA1, O75608); Phosphatidylserine synthase 2 (PTDSS2, Q9BVG9); Glycerol-3-phosphate dehydrogenase, mitochondrial (GPD2, P43304)

Metabolites
Acetylcholine; CDP-Choline; CDP-DG(16:0/16:0); CL(16:0/16:0/16:0/16:0); Choline; Coenzyme A; DG(16:0/16:0/0:0); Dihydroxyacetone phosphate; Ethanolamine; Glycerol 3-phosphate; Glycerylphosphorylethanolamine; Hydroquinone; LPA(16:0/0:0); LysoPC(16:0); LysoPE(16:0/0:0); NAD; NADH; PA(16:0/16:0); PC(16:0/16:0); PE(16:0/16:0); PG(16:0/16:0); PGP(16:0/16:0); PI(16:0/16:0); PS(16:0/16:0); Palmityl-CoA; Phosphate; Phosphorylcholine; Quinone; Water

References
PMID 18952570, PMID 9212163, PMID 9291118, PMID 9461603, PMID 8863531, PMID 9115637, PMID 9407135, PMID 14702039

Pathway: Phospholipid Biosynthesis (SMP0000025, PW000048)